neoabietic acid biosynthesis

Organisms with evidence: Salvia fruticosa, Picea abies, Pinus taeda, Selaginella moellendorffii, Abies grandis
Source: MetaCyc

Identifier: PWY-5413
Pathway class: Resin Acid Biosynthesis
Part of: superpathway of diterpene resin acids biosynthesis
Expected taxonomic range: Coniferales
Expected taxonomic range: Pinidae

Reaction steps:
1. geranylgeranyl diphosphate => (+)-copalyl diphosphate (EC 5.5.1.12; RXN-4861)
   enzyme: copalyl diphosphate synthase [Salvia fruticosa], encoded by CDS (A0A0A7RQ84)
   enzyme: (+)-copalyl diphosphate synthase [Picea abies], encoded by TPS-Iso (Q675L5); located in plastid
   enzyme: (+)-copalyl diphosphate synthase [Pinus taeda], encoded by TPS-LAS (Q50EK2)
   enzyme: ent-copalyl diphosphate synthase [Selaginella moellendorffii], encoded by CPSKSL1 (D8SAZ5), MDS (SELMODRAFT_450918)
   enzyme: (+)-copalyl diphosphate synthase [Abies grandis], encoded by gg-agi (Q38710)
   enzyme: (+)-copalyl diphosphate synthase [Picea abies], encoded by TPS-LAS (Q675L4)
2. (+)-copalyl diphosphate => neoabietadiene + diphosphate (EC 4.2.3.132; RXN-8512)
   enzyme: neoabietadiene synthase [Picea abies], encoded by TPS-LAS (Q675L4)
   enzyme: neoabietadiene synthase [Pinus taeda], encoded by TPS-LAS (Q50EK2)
3. H+ + neoabietadiene + NADPH + oxygen => neoabietadienol + NADP+ + H2O (EC 1.14.13.-; RXN-8519)
   no enzyme is linked to this step in the database
4. H+ + neoabietadienol + NADPH + oxygen => neoabietadiene-diol + NADP+ + H2O (EC 1.14.13.-; RXN-8520)
   no enzyme is linked to this step in the database
5. neoabietadiene-diol => neoabietadienal + H2O (RXN-8521; spontaneous)
6. neoabietadienal + NADPH + oxygen => neoabietic acid + NADP+ + H2O (EC 1.14.13.-; RXN-8522)
   no enzyme is linked to this step in the database

Genes (6): CDS, TPS-Iso, TPS-LAS, CPSKSL1, gg-agi, MDS
